Organism: Homo sapiens

Regulation collected from pathway and interaction resources:
- CCND3+CDK6 complex inhibits [this gene product] [SIGNOR; PMID 28607489]
- MYC (Myc proto-oncogene protein) activates [this gene product] [ACSN, Wang; PMID 15199147]
- OGA (Protein O-GlcNAcase) activates [this gene product] [SIGNOR; PMID 26399441]
- OGT (UDP-N-acetylglucosamine--peptide N-acetylglucosaminyltransferase 110 kDa subunit) inhibits [this gene product] [SIGNOR; PMID 26399441]
- ULK1 (Serine/threonine-protein kinase ULK1) inhibits [this gene product] [PhosphoSite, SIGNOR; PMID 27153534]
- ULK2 (Serine/threonine-protein kinase ULK2) inhibits [this gene product] [SIGNOR; PMID 27153534]
- Signalling regulators without a cited paper, each activates [this gene product]: AKT1, MAX [Wang]
- MYC (Myc proto-oncogene protein) induces transcription of [this gene product] [SIGNOR, TFactS, DoRothEA confidence D; PMID 10823814, 11983916]
- Phosphorylation at Ser74 by ULK2 [SIGNOR; PMID 27153534]; ULK1 [PhosphoSite, SIGNOR; PMID 27153534]
- Deglycosylation at Ser530 by OGA [SIGNOR; PMID 26399441]
- Glycosylation at Ser530 by OGT [SIGNOR; PMID 26399441]
- Phosphorylation at Ser762 by ULK2 [SIGNOR; PMID 27153534]; ULK1 [PhosphoSite, SIGNOR; PMID 27153534]
- Binding partners, no direction known: ATP6V0A4 [HPRD, LMPID; PMID 12649290]; PFKL [HPRD, Lit-BM-17, SPIKE; PMID 6444721, 21988832, 17145710]

Intercellular roles and location: intracellular

Target: PFKM
Identifier: P08237
Protein name: ATP-dependent 6-phosphofructokinase, muscle type